superpathway of rosmarinic acid biosynthesis

Organisms with evidence: Anchusa officinalis, Lithospermum erythrorhizon, Portulaca grandiflora, Coleus scutellarioides
Source: PlantCyc 17.0

Identifier: PWY-5071
Pathway class: Cinnamate Biosynthesis
Sub-pathways: rosmarinic acid biosynthesis II; rosmarinic acid biosynthesis I
Linked pathways: L-tyrosine -> L-tyrosine biosynthesis II
Expected taxonomic range: Tracheophyta
References: PMID 12482446, 12721853, 11943155, 5484678, 15284489, 16133208, 7948897

Summary:
General background: This superpathway illustrates the metabolic steps of the rosmarinic acid biosynthesis. Rosmarinic acid (RA) is an ester of caffeic acid and 3,4-dihydrophenyllactic acid and is widely spread in species of the Lamiaceae and Boraginaceae [PMID 12482446] but also occurs in lower plants such as ferns and hornworts [PMID 12721853]. Beside rosmarinic acid its 3'-O-β-glucoside (rosmarinic acid 3'-O-β-glucoside) has been identified in the hornwort Anthoceros agrestis [PMID 16133208] accumulating up to 1% of the cell dry weight. Other rosmarinic acid derivatives of biological importance are lithospermic acid, a conjugate of rosmarinic acid and caffeic acid, and lithospermic acid B a dimer of rosmarinic acid [PMID 12482446]. The biosynthesis of rosmarinic acid has been extensively studied for two reasons. Rosmarinic acid has been shown to be a useful compound with regard to medicine virtue and as food additive. In addition, RA is considered as a preformed, constitutively accumulated compound involved in the defense against microbes. The other reason was the challenge to unravel the interesting biosynthesis consisting of two parallel biosynthetic pathways that have to be regulated in a coordinated manner [PMID 11943155]. About the pathway: RA biosynthesis has been first investigated in Mentha arvense and Mentha piperita [PMID 5484678] confirming the involvement of two parallel pathways for the making of rosmarinic acid. The metabolic origin for the formation of the two crucial compounds coumaroyl-CoA and 4-hydroxyphenyllactate was identified as L-phenylalanine and L-tyrosine, respectively. The most experimental support for the RA biosynthesis has been obtained from species of the Lamiaceae family (Coleus blumei, Anchusa officinalis) elucidating the detailed enzymatic steps resulting in the formation of RA (rosmarinic acid biosynthesis I) [PMID 12482446]. Coumaroyl-CoA is one of the essential components being used for the assembly of rosmarinic acid. It is derived from L-phenylalanine in three well characterized enzymatic steps in plants catalyzed by L-phenylalanine-ammonia-lyase (PAL), cinnamic acid 4-hydroxylase (C4H) and 4-coumaric acid-CoA ligase (4CL) (compare phenylpropanoid biosynthesis, initial reactions). The other metabolic branch contributing to the biosynthesis of RA originates from L-tyrosine resulting in the formation of 4-hydroxyphenyllactate (4HPL). The two moieties of the parallel pathways are connected by rosmarinic acid synthase (RAS) catalyzing a transesterification reaction. The RAS accepted caffeoyl-CoA and 3,4-dihydroxyphenyllactic acid (DHPL) resulting in the formation of rosmarinic acid. It should be noted that only the R(+)-stereoisomer of 3,4-dihydroxyphenyllactic acid is accepted by the RAS. On the other side 4-coumaroyl-CoA and either DHPL or its monohydroxylated isomer, 4-hydroxyphenyllactic acid (pHPL) was converted to their corresponding coumaroyl-hydroxyphenyllactates. The enzymatic capability of RAS and the precedent enzyme hydroxypuruvate reductase [PMID 15284489] to accept different substrates (mono- or dihydroxylated forms of phenyllactates/phenylacetates) prompted the proposition for a potential second biosynthetic route for RA (rosmarinic acid biosynthesis II). The enzyme catalyzing the entry step into this potential pathway is tyrosine hydroxylase (EC 1.14.16.2) and has been purified from Portulaca grandiflora. The formation of L-3,4-dihydroxyphenylalanine (DOPA) can also be accomplished by the action of polyphenol oxidases (EC 1.10.3.1) (e.g. [PMID 7948897]). It is not known precisely at what stage or order in the rosmarinic acid biosynthesis the two hydroxygroups in the 3- and 3'-position of the phenolic rings of 4-coumaroyl-4'-hydroxyphenyllactate are introduced. These two last steps are catalyzed by two separate cytochrome P450 dependent monooxygenases introducing hydroxyl groups to the 3- and 3'-position of 4-coumaroyl-4'-hydroxyphenyllactate [PMID 11943155]. Whereas the 3-hydroxylation of this hydroxycinnamic acid ester has been established the 3'-hydroxylation has yet to be fully characterized.

Reactions in order:
[rosmarinic acid biosynthesis II]
1. 5,6,7,8-tetrahydrobiopterin + L-tyrosine + dioxygen => L-dopa + 4a-hydroxy-L-erythro-5,6,7,8-tetrahydrobiopterin (EC 1.14.16.2; TYROSINE-3-MONOOXYGENASE-RXN)
   enzyme: tyrosine hydroxylase [Portulaca grandiflora], gene not recorded; activated by Mn2+, Fe2+; inhibited by Zn2+, tropolone, Cu2+
2. L-dopa + 2-oxoglutarate <=> 3-(3,4-dihydroxyphenyl)pyruvate + L-glutamate (EC 2.6.1.49; 2.6.1.49-RXN)
   no enzyme is linked to this step in the database
3. 3-(3,4-dihydroxyphenyl)pyruvate + NAD(P)H + H+ => (R)-3-(3,4-dihydroxyphenyl)lactate + NAD(P)+ (EC 1.1.1.237; RXN-7632)
   enzyme: hydroxyphenylpyruvate reductase [Coleus scutellarioides], encoded by HPPR; inhibited by (R)-rosmarinate (competitive), pyruvate (competitive), (E)-4-coumaroyl-CoA
4. (R)-3-(3,4-dihydroxyphenyl)lactate + (E)-caffeoyl-CoA => (R)-rosmarinate + coenzyme A (EC 2.3.1.140; RXN-7633)
   enzyme: rosmarinic acid synthase [Coleus scutellarioides], gene not recorded; inhibited by coenzyme A (noncompetitive), p-hydroxymercuribenzoate, (R)-rosmarinate, (S)-3,4-dihydroxyphenyllactate
[rosmarinic acid biosynthesis I]
5. L-phenylalanine => trans-cinnamate + ammonium (EC 4.3.1.25, 4.3.1.24; PHENYLALANINE-AMMONIA-LYASE-RXN)
   enzyme: phenylalanine ammonia lyase [Arabidopsis thaliana], encoded by PAL1 (AT2G37040); evidence: PMID 7888622
6. trans-cinnamate + dioxygen + a reduced [NADPH-hemoprotein reductase] => 4-coumarate + H2O + an oxidized [NADPH-hemoprotein reductase] (EC 1.14.14.91; TRANS-CINNAMATE-4-MONOOXYGENASE-RXN)
   enzyme: cinnamate 4-hydroxylase [Arabidopsis thaliana], encoded by ATC4H (AT2G30490); located in endoplasmic reticulum; evidence: PMID 9085571. Note: The cDNA encoding cinnamate-4-hydroxylase (C4H - CYP73A5) was isolated from Arabidopsis thaliana and recombinantly expressed in insect cells, and its function demonstrated. The enzyme is encoded by a single-copy gene and appears to be coordinatedly expressed with other genes coding for enzymes such as phenylalanin-ammonium-lyase (PAL) and cinnamoyl-ligases (4CL).
7. 4-coumarate + coenzyme A + ATP => (E)-4-coumaroyl-CoA + AMP + pyrophosphate (EC 6.2.1.12; 4-COUMARATE--COA-LIGASE-RXN)
   enzyme: 4-coumarate coenzyme A ligase [Lithospermum erythrorhizon], encoded by LE4CL-1; activated by Mg2+ (allosteric); evidence: PMID 8564301, 12232327. Note: 4-coumarate coenzyme A ligase (4CL) is the first enzyme involved in the conversion of 4-coumarate to 4-hydroxybenzoate, an important intermediate in the biosynthesis of quinones, general phenylpropanoid biosynthesis, and lignin biosynthesis. Two near full-length cDNAs (LE4CL-1, LE4CL-2), which encode 4-coumarate coenzyme A ligase (4CL), were cloned from a library of Lithospermum erythrorhizon. Genomic southern blot experiments suggested that there are probably three copies of LE4CL-1, whose transcription level was higher than that of LE4CL-2, in the Lithospermum erythrorhizon genome. The enzyme activity was demonstrated in cell free extracts, and was dependent on ATP, Mg2+, and coenzyme A.
   enzyme: 4-coumarate coenzyme A ligase [Arabidopsis thaliana], encoded by 4CL5 (AT3G21230)
   enzyme: 4-Coumarate:coenzyme A ligase [Sorghum bicolor], encoded by Sb04g005210.1; evidence: PMID 22313236. Note: 4-coumarate:CoA ligase (4CL) catalyzes the formation of 4-coumaroyl CoA, a precursor of monolignols. Phylogenetic analysis of the sorghum genome revealed 24 4CL(-like) proteins, five of which cluster with bona fide 4CLs from other species. Using a map-based cloning approach and analysis of two independent mutant alleles, the sorghum brown midrib2 (bmr2) locus was shown to encode 4CL. In vitro enzyme assays indicated that its preferred substrate is 4-coumarate. Missense mutations in the two bmr2 alleles result in loss of 4CL activity, probably as a result of improper folding as indicated by molecular modeling. Bmr2 is the most highly expressed 4CL in sorghum stems, leaves and roots, both at the seedling stage and in pre-flowering plants, but the products of several paralogs also display 4CL activity and compensate for some of the lost activity. The contribution of the paralogs varies between developmental stages and tissues. Gene expression assays indicated that Bmr2 is under auto-regulatory control, as reduced 4CL activity results in over-expression of the defective gene. Several 4CL paralogs are also up-regulated in response to the mutation.
   enzyme: 4-coumarate--CoA ligase [Oryza sativa], encoded by LOC_Os02g08100.1 (LOC_Os02g08100); evidence: PMID 21807887. Note: 4-Coumarate:coenzyme A ligase (4CL; EC 6.2.1.12) is a key enzyme in the phenylpropanoid metabolic pathways for monolignol and flavonoid biosynthesis. Its function is not completely understood in monocotyledons, which display a different monolignol composition and phenylpropanoid profile. In this study, five members of the 4CL gene family in the rice (Oryza sativa) genome were cloned and analyzed. Suppression of the expression of one of them, Os4CL3, resulted in significant lignin reduction, shorter plant growth, and other morphological changes. The 4CL-suppressed transgenics also displayed decreased panicle fertility, which may be attributed to abnormal anther development as a result of disrupted lignin synthesis. This study demonstrates that the rice 4CLs exhibit different in vitro catalytic properties from those in dicots and that 4CL-mediated metabolism in vivo may play important roles in regulating a broad range of biological events over the course of rice growth and development.
   enzyme: 4-coumarate--CoA ligase [Petroselinum crispum], encoded by 4CL2; evidence: PMID 921295, 3169018, 23644174. Note: There are two 4-coumarate:CoA ligase (4CL) isoenzymes in parsley (Petroselinum crispum, enoded by the 4CL1 and 4CL2 genes. The enzymes are specific for cinnamate and its ring-substituted derivatives. Similar activity has been observed with 4-coumarate and ferulate. The enzymes activity increases greatly upon irradiation of the cells. Near full-length cDNAs corresponding to the two genes have been sequenced and their primary structures were deduced. In order to purify the enzymes, RNA isolated from elicitor-treated cells was translated in vitro, and the products were immunoprecipitated with 4CL-specific antiserum and separated by two-dimensional polyacrylamide-gel electrophoresis. The two isoenzymes, which are nearly identical in their primary structures, are indistinguishable with regard to substrate specificity. The 4CL2 gene has been cloned and expressed in Escherichia coli for multiple projects aimed at the recombinant production of flavonoids [PMID 17468269, 23644174].
   enzyme: 4-coumarate:coenzyme A ligase [Pinus massoniana], encoded by 4CL1. Note: The coumarate:coenzyme A ligase 1 gene, isolated from Pinus massoniana Lamb (Pm4CL1), was functionally characterized using transgenic tobacco (Nicotiana tabacum L.) as a model plant. Results revealed that 4CL1 enzyme activity and lignin content in most antisense Pm4CL1 transgenic tobacco lines were decreased as compared to wild-type. In contrast, in the sense Pm4CL1 transgenic tobacco lines, average 4CL1 enzyme activity and lignin content were increased. These results support the participation of Pm4CL1 in lignin biosynthesis in P. massoniana.
   enzyme: 4-coumarate-CoA ligase [Arabidopsis thaliana], encoded by 4CL1 (AT1G51680), 4CL2 (AT3G21240), 4CL3 (AT1G65060); evidence: PMID 10417722. Note: 4-coumarate coenzyme A ligase is encoded by a gene family of three members, 4CL1, 4CL2 and 4CL3. The 4CL1, 4CL2 and 4CL3 proteins were expressed in E. coli where they were shown to have different substrate specificities. 4CL1 has higher substrate specificity for 4-coumarate and caffeate than ferulate. 4CL2 has higher specificity for caffeate than coumarate, and ferulate is not a substrate of 4CL2. 4CL3 has higher specificity for 4-coumarate than caffeate and ferulate. All three proteins are also able to convert cinnamate, albeit with low efficiency, and none would convert sinapate.
   enzyme: 4-coumarate coenzyme A ligase [Arabidopsis thaliana], encoded by 4CL1 (AT1G51680); evidence: PMID 10417722. Note: 4-coumarate coenzyme A ligase is encoded by a gene family of three members, 4CL1, 4CL2 and 4CL3. The 4CL1, 4CL2 and 4CL3 proteins were expressed in E. coli where they were shown to have different substrate specificities. 4CL1 has higher substrate specificity for 4-coumarate and caffeate than ferulate. 4CL2 has higher specificity for caffeate than coumarate, and ferulate is not a substrate of 4CL2. 4CL3 has higher specificity for 4-coumarate than caffeate and ferulate. All three proteins are also able to convert cinnamate, albeit with low efficiency, and none would convert sinapate.
   enzyme: 4-Coumarate:coenzyme A ligase [Panicum virgatum], encoded by Pavirv00037939m; evidence: PMID 21790609. Note: 4-Coumarate:coenzyme A ligase (4CL) is one of the key enzymes involved in the monolignol biosynthethic pathway. Two homologous 4CL genes, Pv4CL1 and Pv4CL2, were identified in switchgrass (Panicum virgatum) through phylogenetic analysis. Gene expression patterns and enzymatic activity assays suggested that Pv4CL1 is involved in monolignol biosynthesis. Stable transgenic plants were obtained with Pv4CL1 down-regulated. RNA interference of Pv4CL1 reduced extractable 4CL activity by 80%, leading to a reduction in lignin content with decreased guaiacyl unit composition. Altered lignification patterns in the stems of RNAi transgenic plants were observed with phloroglucinol-HCl staining. The transgenic plants also had uncompromised biomass yields. The results supports that Pv4CL1, but not Pv4CL2, is the key 4CL isozyme involved in lignin biosynthesis.
   enzyme: 4-coumarate coenzyme A ligase [Lithospermum erythrorhizon], gene not recorded
   enzyme: 4-coumarate:CoA ligase [Hypericum calycinum], encoded by CNL; activated by K+, Mg2+; located in peroxisome; evidence: PMID 22992510. Note: CNL has cinnamate:CoA ligase activity based on in vitro assays. Though CNL can act on a number of substrates, the level of activity is substantially reduced when compounds other than trans-cinnamate are used in the assay. For example, CoA ligase activity is drops by almost 80% when 4-coumarate is used as the substrate. Transcripts of CNL are up-regulated following treatment with a yeast elicitor and prior to production of the hyperxanthone E phytoalexin suggesting that this enzyme helps to shunt trans-cinnamate towards benzenoid compound biosynthesis, such as hyperxanthone E biosynthesis, and away from phenylpropanoid biosynthesis. The activity of this enzyme depends on Mg2+ and K+. Optimal concentrations for these cations are 2.5 and 100 mM, respectively.
   enzyme: 4-coumarate:CoA ligase [Petunia x hybrida], encoded by CNL; located in peroxisome; evidence: PMID 22649270, 22771854. Note: CNL (CiNnamate:CoA Ligase),also known as AAE (Acyl Activating Enzyme), is believed to perform the first committed step in a benzenoid biosynthetic route in Petunia x hybrida [PMID 22771854, 22649270]. Recombinant His-tagged CNL affinity-purified from E.coli showed activity with 4-coumarate, trans-caffeate, and trans-cinnamate in vitro. But, it had the highest affinity for and highest catalytic activity with trans-cinnamate suggesting that this is the preferred endogenous substrate for this enzyme. CNL/AAE did not show any activity with ferulic acid, benzoic acid, or short, medium, or long-chain fatty acids. Its cinnamate:CoA ligase activity was further supported through experiments performed using a chemically refolded recombinant preparation of CNL derived from a cDNA that gives rise to a shorter protein. Several additional types of evidence support the identity of CNL/AAE as a trans-cinnamate:CoA ligase. First, changes in AAE transcripts levels seem to match those observed for other enzymes participating in the floral volatile benzenoid/phenylpropanoid biosynthetic pathway and CNL/AAE transcripts are similarly expressed at a notably higher level in petal limb tissue. Second, RNAi-based analyses reveal that knocking down CNL/AAE transcript levels compromise the ability of the plants to produce benzenoid compounds downstream of benzoyl-CoA such as phenylethylbenzoate and benzylbenzoate. Finally, CNL/AAE localizes to the peroxisome consistent with the localization of another enzyme in this pathway [PMID 22649270, 22771854, 19659733].
8. (E)-4-coumaroyl-CoA + (R)-3-(4-hydroxyphenyl)lactate => 4-coumaroyl-4'-hydroxyphenyllactate + coenzyme A (EC 2.3.1; RXN-7626)
   enzyme: rosmarinic acid synthase [Coleus scutellarioides], gene not recorded; inhibited by p-hydroxymercuribenzoate, 3-(4-hydroxyphenyl)pyruvate, (S)-3,4-dihydroxyphenyllactate, (R)-rosmarinate, coenzyme A (noncompetitive)
9. 4-coumaroyl-4'-hydroxyphenyllactate + a reduced [NADPH-hemoprotein reductase] + dioxygen => caffeoyl-4'-hydroxyphenyllactate + an oxidized [NADPH-hemoprotein reductase] + H2O (EC 1.14.14; RXN-7628)
   enzyme: 4-coumaroyl-4'-hydroxyphenyllactate 3-hydroxylase [Coleus scutellarioides], gene not recorded; inhibited by miconazole, metyrapone, ancymidol, tetcyclacis
   enzyme: 4-coumaroyl-4'-hydroxyphenyllactate 3-hydroxylase [Lithospermum erythrorhizon], encoded by CYP98A6; activated by (-)-methyl jasmonate
10. caffeoyl-4'-hydroxyphenyllactate + a reduced [NADPH-hemoprotein reductase] + dioxygen => (R)-rosmarinate + an oxidized [NADPH-hemoprotein reductase] + H2O (EC 1.14.14; RXN-7629)
   enzyme: hydroxycinnamoyl-4'-hydroxyphenyllactate 3'-hydroxylase [Coleus scutellarioides], gene not recorded; inhibited by metyrapone, tetcyclacis, miconazole
11. 4-coumaroyl-4'-hydroxyphenyllactate + a reduced [NADPH-hemoprotein reductase] + dioxygen => 4-coumaroyl-3',4'-dihydroxyphenyllactate + an oxidized [NADPH-hemoprotein reductase] + H2O (EC 1.14.14; RXN-7630)
   enzyme: hydroxycinnamoyl-4'-hydroxyphenyllactate 3'-hydroxylase [Coleus scutellarioides], gene not recorded; inhibited by metyrapone, miconazole, tetcyclacis
   follows step 8
12. 4-coumaroyl-3',4'-dihydroxyphenyllactate + a reduced [NADPH-hemoprotein reductase] + dioxygen => (R)-rosmarinate + an oxidized [NADPH-hemoprotein reductase] + H2O (EC 1.14.14; RXN-7631)
   enzyme: 4-coumaroyl-4'-hydroxyphenyllactate 3-hydroxylase [Coleus scutellarioides], gene not recorded; inhibited by ancymidol, metyrapone, miconazole, tetcyclacis
13. L-tyrosine + 2-oxoglutarate <=> 3-(4-hydroxyphenyl)pyruvate + L-glutamate (EC 2.6.1.1, 2.6.1.57, 2.6.1.5, 2.6.1.27; TYROSINE-AMINOTRANSFERASE-RXN)
   enzyme: aromatic-amino-acid transaminase [Arabidopsis thaliana], encoded by ACS12 (AT5G51690); evidence: PMID 12968022. Note: When recombinantly expressed in E. coli, this enzyme was shown not to have ACS activity.
   enzyme: L-tyrosine:2-oxoglutarate aminotransferase [Arabidopsis thaliana], encoded by TAA1 (AT1G70560); evidence: PMID 18394996, 18394997. Note: The TAA1 protein is involved in the formation of indole-3-pyruvate, a precursor to indole-3-acetate (IAA), a biologically important auxin that acts as a phytohormone in many plant species [PMID 18394996, 18394997, 15749753]. In vitro assays reveal that this pyridoxal 5'-phosphate (PLP)-dependent aminotransferase can act on a number of different L-amino acids, including L-phenylalaine, L-tyrosine, L-leucine, L-alanine, L-methionine, and L-glutamine using either pyruvate or 2-oxoglutarate as a cosubstrate. However, enzymatic assays, in silico docking experiments, and mutant phenotypic analyses all suggest that L-tryptophan is the in vivo substrate for this enzyme [PMID 18394996, 18394997]. TAA1 has a Km of 0.29 mM and a Vmax of 12.9 μM/min when tested with L-tryptophan and pyruvate. It is unclear whether pyruvate or 2-oxoglutarate is the more biologically relevant cosubstrate for this enzyme. The gene encoding this protein was identified in screens for shade avoidance mutants and mutants with a weak ethylene insensitivity suggesting that the auxin synthesized through a TAA1-mediated pathway is particularly important for the responses to specific environmental and hormonal stimuli. In addition, normal developmental processes, such as embryogenesis, that require proper auxin levels, are disrupted when TAA1 and one or more of its closely related family members (i.e. TAR1 and TAR2) are knocked-out in Arabidopsis plants. This enzyme activity appears to be widely distributed in the plant kingdom, based on the ability of enzymatic extracts from 30 different species distributed among 16 families, to catalyze the formation of IPA in a transaminase reaction. Three species of algae also have this activity.
   enzyme: tyrosine aminotransferase [Anchusa officinalis], gene not recorded; inhibited by α-aminooxy-β-phenylpropanoate, carboxymethoxylamine, (R)-3-(3,4-dihydroxyphenyl)lactate
   enzyme: L-tyrosine transaminase [Berberis stolonifera], gene not recorded; activated by pyridoxal 5'-phosphate. Note: L-tyrosine and L-dopa transamination were first reported from Papaver somniferum. A later study found that both activities occur in cell cultures of a large number of species known to produce isoquinoline alkaloids. Activity was highest in Berberis wilsoniae, Berberis stolonifera, Thalictrum delavayi and Meconopsis cambrica. The enzyme from Berberis stolonifera was partially purified and assayed in the presence of pyridoxal 5'-phosphate and 2-oxoglutarate. The enzyme had a pH optimum of 7.5, and was slightly less active with L-dopa (85%) compared with L-tyrosine.
   enzyme: tyrosine aminotransferase [Anchusa officinalis], gene not recorded; inhibited by (R)-3-(3,4-dihydroxyphenyl)lactate, α-aminooxy-β-phenylpropanoate, carboxymethoxylamine
   enzyme: tyrosine aminotransferase [Prunella vulgaris], encoded by tat; located in cytosol; evidence: PMID 28687763. Note: A tyrosine aminotransferase involved in rosmarinic acid biosynthesis was isolated from Prunella vulgaris, a popular medicinal plant. The gene encoding the protein was identified based on its homology to orthologous enzymes. Transcription occurred in all tested organs (roots, stems, leaves, and spikes), with the highest transcription in root tissues, followed by leaves. The enzyme was localized to the cytoplasm. The gene was cloned and expressed in Escherichia coli, and the recombinan enzyme was purified and characterized. The enzyme could use L-tyrosine, L-phenylalanine, and L-tryptophan to varying degrees as amino donors and use 2-oxoglutarate, pyruvate, oxaloacetate, and phenylpyruvate to diverse degrees as amino acceptors. However, with With 2-oxoglutarate as the amino acceptor, the enzyme had a clear preference for L-tyrosine. The catalytic efficiency (kcat/Km) for L-tyrosine was 20- and 23-fold greater than that of L-phenylalanine and L-tryptophan. By using an antisense/sense expression-based approach it was possible to show that reduced expression of the enzyme resulted in a decrease in rosmarinate levels by 36–92%.
14. 3-(4-hydroxyphenyl)pyruvate + NAD(P)H + H+ => (R)-3-(4-hydroxyphenyl)lactate + NAD(P)+ (EC 1.1.1.237; 1.1.1.222-RXN)
   enzyme: hydroxyphenylpyruvate reductase [Coleus scutellarioides], encoded by HPPR; inhibited by pyruvate (competitive), (R)-rosmarinate (competitive), (E)-4-coumaroyl-CoA

Genes (16): HPPR, PAL1, ATC4H, LE4CL-1, 4CL5, Sb04g005210, LOC_Os02g08100.1, 4CL2, 4CL1, Pavirv00037939m, 4CL3, CNL, CYP98A6, ACS12, TAA1, tat
